4-vinylcyclohexene
organism not stated, Comparative Toxicogenomics Database, MeSH C013733

Interactions in context:
- CYP2E1 protein results in increased metabolism of 4-vinylcyclohexene (PMID 22061827)
- [CYP2E1 protein results in increased metabolism of 4-vinylcyclohexene] which results in increased chemical synthesis of 4-vinyl-1-cyclohexene dioxide (PMID 22061827)
